Signed pathway graph from BioCarta. Organism: Homo sapiens.

- DKK1/LRP6/KRM2 is a complex of KREMEN2, LRP6, DKK1
- DKK2/LRP6/KRM2 is a complex of KREMEN2, LRP6, DKK2
- LRP6/FRIZZLED is a complex of FZD1, LRP6
- Wnt8/LRP6/FRIZZLED is a complex of Wnt8, LRP6/FRIZZLED

Genes (5): DKK1, DKK2, FZD1, KREMEN2, LRP6

Pathway: wnt lrp6 signalling